Regulon: Fur regulon
Species: Idiomarina baltica OS145
Database: RegPrecise 3
Biological process: Iron homeostasis
Effector: Iron ion, (Fe2+)
Regulator family: FUR
Regulator locus tag: OS145_00972
Regulog: Fur - Alteromonadales
Regulator type: Transcription factor
Regulation mode: repressor (activator)
Size: 21 genes in 10 operons
Method: comparative genomics reconstruction; positions are relative to the first gene's start codon

Regulated operons:
- fecA. Site: AATTGCGAATTATTCGTATTT at -64 (score 5.3). Genes: fecA (OS145_08648): TonB-dependent receptor; Outer membrane receptor for ferrienterochelin and colicins.
- Patl_2402-pepSY. Sites: TAATGAGAACAATTATCATCT at -52 (score 6); AAATGATAAGGATTCTCATGT at -17 (score 5.5). Genes: Patl_2402 (OS145_03090): Ferric aerobactin receptor; pepSY (OS145_03095): Uncharacterized iron-regulated membrane protein; Iron-uptake factor PiuB.
- hmuT-hmuU-hmuV-COG0748. Site: AAACGAAAACTATTTGCATTT at -81 (score 5.4). Genes: hmuT (OS145_06449): Hemin ABC transporter, periplasmic component; hmuU (OS145_06454): Hemin ABC transporter, permease protein; hmuV (OS145_06459): Hemin ABC transporter, ATP-binding protein; COG0748 (OS145_06464): Putative heme iron utilization protein.
- fhuE. Sites: AAATAAGAATGATTATGTTTT at -190 (score 5); GAATGATTATGTTTTTCATTT at -184 (score 4.9); AGTTGATAATCATTCTTATTT at -162 (score 5.7); AAACGCGAATCGTTTTCATTT at -63 (score 5.4). Genes: fhuE (OS145_01627): TonB-dependent siderophore receptor.
- OS145_11871-bfr2-bfr1. Site: TGTTGAAAATCGTTCGCATTA at -136 (score 5.2). Genes: OS145_11871: Bacterioferritin-associated ferredoxin; bfr2 (OS145_11876): Bacterioferritin, subunit 2; bfr1 (OS145_11881): Bacterioferritin subunit 1.
- piuC. Site: AAATGATAACTATTCGCAAAT at -39 (score 5.4). Genes: piuC (OS145_07332): Iron-uptake factor PiuC.
- OS145_11766-OS145_11761. Site: ATTTGATAATTGTTCTTATTA at -63 (score 5.3). Genes: OS145_11766: putative iron-regulated membrane protein; OS145_11761: hypothetical protein.
- irgA-CPS_1855-ATW7_15889. Site: AAATAAAAACTATTCTCATTT at -39 (score 6). Genes: irgA (OS145_04633): TonB-dependent receptor; Outer membrane receptor for ferrienterochelin and colicins; CPS_1855 (OS145_04638): conserved protein of unknown function; putative membrane-associated protein; ATW7_15889 (OS145_04643): Uncharacterized metal-binding protein.
- fpr. Sites: ATATGCGATTTATTCTCATTT at -103 (score 5.4); AAATGAAAAAAATTCTCATTT at -74 (score 6). Genes: fpr (OS145_09243): Ferredoxin--NADP(+) reductase (EC 1.18.1.2).
- fbpA-fbpB-fbpC. Site: AAATGAGAATGGCTATCATTA at -83 (score 5.5). Genes: fbpA (OS145_11901): Ferric iron ABC transporter, iron-binding protein; fbpB (OS145_11896): Ferric iron ABC transporter, permease protein; fbpC (OS145_11891): Ferric iron ABC transporter, ATP-binding protein.
